HTR4-mediated serotonin signaling G-alpha-s ("stimulatory", activating adenylate cyclase) (Human).
Organism: Homo sapiens
Type: Gene Ontology causal activity model
Gene products: ADCY6, GNAS, HTR4

Activities:
1. G protein-coupled serotonin receptor activity, enabled by HTR4 [direct assay: PMID 35714614]
   input: GNAS [PMID 35714614]
   occurs in: plasma membrane [PMID 22448645]
   part of: adenylate cyclase-activating serotonin receptor signaling pathway [PMID 35714614]
   small-molecule activator (+): serotonin(1+)
   directly positively regulates (+) step 2 (GNAS G protein activity) [direct assay: PMID 35714614]
2. G protein activity, enabled by GNAS [direct assay: PMID 17110384]
   occurs in: cytoplasmic side of plasma membrane [PMID 12135370]
   part of: adenylate cyclase-activating serotonin receptor signaling pathway [PMID 17110384]
   directly positively regulates (+) step 3 (ADCY6 adenylate cyclase activity) [direct assay: PMID 17110384]
3. adenylate cyclase activity, enabled by ADCY6 [direct assay: PMID 17916776, PMID 23842570]
   output: 3',5'-cyclic AMP [PMID 17916776, PMID 23842570]
   part of: adenylate cyclase-activating serotonin receptor signaling pathway [PMID 17110384]